# FruR regulon

Organism: Lactobacillus rhamnosus GG
Source: RegPrecise 3
Regulator type: Transcription factor
Regulation mode: repressor
Size: 3 genes in 1 operons
Method: comparative genomics reconstruction; positions are relative to the first gene's start codon

Regulated operons:
- fruR-fruB-fruA. Site: TGAATGTTTTTAACGGTTTT at -72 (score 5.6). Genes: fruR (LGG_01361): Fructose utilization transcriptional regulator FruR, DeoR family; fruB (LGG_01360): 1-phosphofructokinase (EC 2.7.1.56); fruA (LGG_01359): Fructose-specific PTS, EIIABC component (EC 2.7.1.69).

Biological process: Fructose utilization
Effector: Fructose-6-phosphate
Regulator family: DeoR
Regulator locus tag: LGG_01361
Regulog: FruR - Lactobacillaceae
